Target: SEMA4B
Organism: Homo sapiens
Identifier: Q9NPR2
Protein name: Semaphorin-4B

Regulation collected from pathway and interaction resources:
PLXNB1 (Plexin-B1) acts on SEMA4B [Cellinker, HPRD; PMID 32589946, 12123608]
Signalling regulators without a cited paper, each acts on SEMA4B: DCBLD2 [Ramilowski2015]
STAT1 (Signal transducer and activator of transcription 1-alpha/beta) induces transcription of SEMA4B [DoRothEA-A, ENCODE-proximal, JASPAR, ORegAnno, PAZAR, ReMap, DoRothEA confidence A; PMID 19122651, 22951020]
HIF1A (Hypoxia-inducible factor 1-alpha) regulates transcription of SEMA4B [HTRIdb; PMID 19828020]

Intercellular roles and location: adhesion, cell adhesion, cell surface, cell surface ligand, intracellular, ligand, plasma membrane, plasma membrane transmembrane, receptor, transmembrane
NetPath pathways: Thymic stromal lymphopoietin (TSLP)